Induction of Paraptotic Cell Death in Breast Cancer Cells by a Novel Pyrazolo[3,4-h]quinoline Derivative through ROS Production and Endoplasmic Reticulum Stress
Induction of Paraptotic Cell Death in Breast Cancer Cells by a Novel Pyrazolo[3,4-h]quinoline Derivative through ROS Production and Endoplasmic Reticulum Stress. Phuong Linh Nguyen, et al. Antioxidants (Basel). 2022 Jan;11(1):117. PMC8773266, F11

Schematic illustration of the molecular mechanisms of cell death triggered by YRL1091, leading to paraptotic cytotoxicity in MDA-MB-231 and MCF-7 breast cancer cells. The black arrows indicate pathways examined in this study, while the black broken arrow shows a pathway not examined yet. ROS, reactive oxygen species; ER, endoplasmic reticulum; BiP, binding immunoglobulin protein; ATF4, activating transcription factor-4; CHOP, CCAAT-enhancer-binding protein homologous protein; LC3B, microtubule-associated protein 1 light chain 3B; Alix, multifunctional adapter protein; ERK1/2, extracellular signal-regulated kinase 1/2; JNK, c-Jun N-terminal kinase.
